Erysotrine
KEGG compound C09423

Properties:
- Formula: C19H23NO3
- Exact mass: 313.1678
- Mol weight: 313.39

Classification:
- Phytochemical compounds > Alkaloids > Alkaloids derived from tyrosine > Isoquinoline alkaloids

Cross-references:
- CAS: 27740-43-8
- PubChem: 11614
- KNApSAcK: C00001851 C00027353
- NIKKAJI: J404.521A
